Folate Metabolism in Escherichia coli O157:H7 str. EDL933
Subsystem of iZ_1308, a genome-scale metabolic model of Escherichia coli O157:H7 str. EDL933. It holds 9 reactions and 10 genes.

reaction | equation | compartment | EC | gene rule | PMID
GCALDD: Glycolaldehyde dehydrogenase | Glycolaldehyde + H2O + NAD+ -> Glycolate + 2 H+ + NADH | cytosol | 1.2.1.21 | aldA [Z2306] | -
FOMETRi: Aminomethyltransferase | 5-Formyltetrahydrofolate + H+ -> H2O + 5,10-Methenyltetrahydrofolate | cytosol | 2.1.2.10 | ygfA [Z4249] | -
MTHFC: Methenyltetrahydrofolate cyclohydrolase | H2O + 5,10-Methenyltetrahydrofolate <-> 10-Formyltetrahydrofolate + H+ | cytosol | 3.5.4.9, 1.5.1.15 | folD [Z0684] | -
FTHFD: Formyltetrahydrofolate deformylase | 10-Formyltetrahydrofolate + H2O -> Formate + H+ + 5,6,7,8-Tetrahydrofolate | cytosol | 3.5.1.10 | purU [Z2008] | -
FTHFLi: Formate-tetrahydrofolate ligase | ATP + Formate + 5,6,7,8-Tetrahydrofolate -> 10-Formyltetrahydrofolate + ADP + Phosphate | cytosol | 6.3.4.3 | - | -
GLYCL: Glycine Cleavage System | Glycine + NAD+ + 5,6,7,8-Tetrahydrofolate -> CO2 + 5,10-Methylenetetrahydrofolate + NADH + Ammonium | cytosol | 1.4.4.2, 1.8.1.4, 2.1.2.10 | gcvH [Z4241] and gcvP [Z4240] and gcvT [Z4242] and lpdA [Z0126] | -
MTHFR2: 5,10-methylenetetrahydrofolate reductase (NADH) | 2 H+ + 5,10-Methylenetetrahydrofolate + NADH -> 5-Methyltetrahydrofolate + NAD+ | cytosol | 1.5.1.20 | metF [Z5496] | -
MTHFD: Methylenetetrahydrofolate dehydrogenase (NADP) | 5,10-Methylenetetrahydrofolate + NADP+ <-> 5,10-Methenyltetrahydrofolate + NADPH | cytosol | 1.5.1.5 | folD [Z0684] | -
THFAT: Tetrahydrofolate aminomethyltransferase | H2O + 5,10-Methenyltetrahydrofolate -> 5-Formyltetrahydrofolate + H+ | cytosol | 2.1.2.10 | glyA [Z3827] | -

Genes: ygfA, purU, gcvH, gcvP, gcvT, lpdA, folD, aldA, metF, glyA